Reaction: (R)-3-(aryl)lactoyl-CoA hydro-lyase
KEGG reaction R12487

Equation:
(R)-Phenyllactyl-CoA <=> (E)-Cinnamoyl-CoA + H2O

Compounds:
H2O (C00001, H2O)
(E)-Cinnamoyl-CoA (C16256, C30H42N7O17P3S)
(R)-Phenyllactyl-CoA (C16257, C30H44N7O18P3S)

Enzymes:
(R)-3-(aryl)lactoyl-CoA dehydratase (EC 4.2.1.175)

Cross-references:
RHEA: 38358
